Pathway figure: Effect of specific growth rate on acetate synthesis and utilization pathways, selected TCA cycle and carbon catabolite repressed gene and protein expression levels in E
Paper: Systems biology approach reveals that overflow metabolism of acetate in Escherichia coli is triggered by carbon catabolite repression of acetyl-CoA synthetase. Kaspar Valgepea, et al. BMC Syst Biol. 2010;4:166-166. PMC3014970, F1
Possible Homo sapiens genes, matched automatically to the figure's text: CRP, GNAL, SDHB, PTCRA, GNAS

Caption: Effect of specific growth rate on acetate synthesis and utilization pathways, selected TCA cycle and carbon catabolite repressed gene and protein expression levels in E. coli A-stat experiments. PTA, phosphotransacetylase; ACKA, acetate kinase; ACS, acetyl-CoA synthetase; POXB, pyruvate oxidase; PDHC, pyruvate dehydrogenase complex; TCA, tricarboxylic acid cycle; GS, glyoxylate shunt; Crp, cyclic AMP receptor protein; Cra, catabolite repressor activator; Icd, isocitrate dehydrogenase; SucD, succinyl-CoA synthethase; SdhB, succinate dehydrogenase; μ, specific growth rate (h-1). Thickness of red arrows denotes level of ACS and PTA-ACKA pathway repression (thick line represents stronger repression). Protein data points are average of two independent experiments, error bars are not shown for better visualization. Gene names are italicized. Refer to Additional file 2 for standard deviations and all the data.
